Organism: Homo sapiens
Source: CollecTRI2
Regulator class: other regulator or complex
Content: signed links from curated resources and from text mining of abstracts (ExTRI2); counts in brackets are statements of an increase or a decrease

Activated targets (1):
- TNF (tumor necrosis factor): SIGNOR (2 up, 0 down); PMID 11901318

Regulator: HBA2 (hemoglobin subunit alpha 2)
